Text mining of the figure suggests these Homo sapiens genes: HIF1A, PVT1, METTL3, SERPINB4, CXCL9, CXCL11, CXCL10

Caption: The molecular mechanisms of LncRNA PVT1 in promoting OSCC progression. (A) PVT1 drives tumor cell proliferation and metastasis through multiple pathways. On one hand, PVT1 sustains the expression of GLUT-1, a key glucose transporter, potentially through sponging miR-150-5p or interacting with the HIF1α signaling pathway, thereby enhancing glucose uptake and nutrient repletion for cancer cell growth. On the other hand, PVT1, whose stability is enhanced by METTL3-mediated m6A modification, sponges miR-185-5p, leading to the derepression of SERPINB4, which promotes cancer cell migration and invasion. (B) PVT1 facilitates immune evasion by suppressing the tumor immune microenvironment. High levels of PVT1 inhibit the cGAS-STING pathway, which is crucial for triggering innate immune responses. This inhibition leads to the downregulation of key T-cell chemoattractants, such as CXCL9, CXCL10, and CXCL11. Consequently, the recruitment of anti-tumor T-cells to the tumor site is impaired, allowing cancer cells to evade immune surveillance. DDR, DNA Damage Response. GLUT-1, Glucose Transporter 1. SERPINB4, Serpin Family B Member 4. cGAS-STING, cyclic GMP-AMP Synthase-Stimulator of Interferon Genes. OSCC, Oral Squamous Cell Carcinoma
Paper: The mechanism of lncRNA PVT1 in oral squamous cell carcinoma. Qunli Ren, et al. Front Oncol. 2026 Apr 28;16(NA). PMC13160714, F1
Pathway figure: Molecular mechanisms of LncRNA PVT1 in promoting OSCC progression
